MNXR99334: Beta oxidation of fatty acid

Reaction: NADH (MNXM10) + acetyl-CoA (MNXM1104266) + C16:4 fatty acyl-coa, derived from C18:4 (MNXM162824) + H2O2 (MNXM732620) = (6Z,9Z,12Z,15Z)-octadecatetraenoyl-CoA (MNXM1103967) + CoA (MNXM727276) + O2 (MNXM735438) + NAD(+) (MNXM8) + H2O (WATER)
Not balanced or not checked.

The same reaction in each source database:
- BiGG FAOXC184_6Z_9Z_12Z_15Zx (Beta oxidation of fatty acid): Acetyl-CoA + Hydrogen peroxide + H+ + Nicotinamide adenine dinucleotide - reduced + C16:4 fatty acyl-coa, derived from C18:4 = Coenzyme A + H2O H2O + Nicotinamide adenine dinucleotide + O2 O2 + Stearidonyl coenzyme A
